2-Aminoadipic Acid
Salmo salar, Comparative Toxicogenomics Database, MeSH D015074

Effects on cell and tissue processes:
- [Dichlorodiphenyl Dichloroethylene affects regulation of cellular amino acid metabolic process] which results in decreased abundance of 2-Aminoadipic Acid, in Hepatocytes, Cells, Cultured (PMID 29148584)
